MNXR150309: R-nitrile:glutathione R-transferase

Reaction: glutathione (MNXM490899) + R-CN (MNXM728774) = hydrogen cyanide (MNXM727657) + R-S-Glutathione (MNXM734337)
Not balanced or not checked.
Compounds:
- glutathione (MNXM490899; chebi:57925), C10H16N3O6S, charge -1, SMILES [NH3+][C@@H](CCC(=O)N[C@@H](CS)C(=O)NCC(=O)[O-])C(=O)[O-]
- R-CN (MNXM728774; seedM:cpd00542), CN*, charge 0, SMILES [*]C#N
- hydrogen cyanide (MNXM727657; chebi:18407), CHN, charge 0, SMILES [H]C#N
- R-S-Glutathione (MNXM734337; seedM:cpd12076), C10H15N3O6S*, charge -1, SMILES [*]SC[C@H](NC(=O)CC[C@H]([NH3+])C(=O)[O-])C(=O)NCC(=O)[O-]
EC numbers: 1.14.13.50 (pentachlorophenol monooxygenase); 2.5.1.18 (glutathione transferase); 2.7.1.59 (N-acetylglucosamine kinase); 3.2.1.14 (chitinase); 3.2.1.165 (exo-1,4-beta-D-glucosaminidase); 4.1.3.3 (N-acetylneuraminate lyase); 4.2.1.66 (cyanide hydratase); 5.1.3.8 (N-acylglucosamine 2-epimerase)

The same reaction in each source database:
- ModelSEED rxn12154 (R-nitrile:glutathione R-transferase; ATP:N-acetyl-D-glucosamine 6-phosphotransferase; Formamide hydro-lyase; Glutathione S-transferase; N-Acetylneuraminate lyase; N-Acetylneuraminate pyruvate-lyase; N-Acetylneuraminate pyruvate-lyase (N-acetyl-D-mannosamine-forming); N-acetyl-D-glucosamine 2-epimerase; N-acetylglucosamine kinase; R08511; [1,4-(N-Acetyl-beta-D-glucosaminyl)]n glycanohydrolase; beta-D-glucosaminide glucosaminohydrolase; bromoxynil,NADPH:oxygen oxidoreductase; cyanide hydratase; formamide dehydratase; formamide hydro-lyase; formamide hydro-lyase (cyanide-forming)): GSH + R-CN = HCN + R-S-Glutathione
- ModelSEED rxn39905 (R-nitrile:glutathione R-transferase): GSH + R-CN = R-S-Glutathione + Hydrogen cyanide
